Gonadotropins, Equine
Mus musculus, Comparative Toxicogenomics Database, MeSH D006064

Gonadotropins, Equine results in increased expression of mRNA:
- Fshr, Pgr (PMID 15831568)

Interactions in context:
- [Gonadotropins, Equine co-treated with Chorionic Gonadotropin] results in increased expression of AREG mRNA (PMID 15831568)
- [Gonadotropins, Equine co-treated with Chorionic Gonadotropin] results in increased expression of BTC mRNA (PMID 15831568)
- [Gonadotropins, Equine co-treated with Chorionic Gonadotropin] results in increased expression of CEBPB mRNA (PMID 15831568)
- [Gonadotropins, Equine co-treated with Chorionic Gonadotropin] results in increased expression of EREG mRNA (PMID 15831568)
- ESR2 protein results in increased susceptibility to Gonadotropins, Equine (PMID 15831568)
- [Gonadotropins, Equine co-treated with Chorionic Gonadotropin] results in increased expression of HSD17B7 mRNA (PMID 15831568)
- [Gonadotropins, Equine co-treated with Chorionic Gonadotropin] results in increased expression of MMP19 mRNA (PMID 15831568)
- [Gonadotropins, Equine co-treated with Chorionic Gonadotropin] results in increased expression of TIMP mRNA (PMID 15831568)
- [Gonadotropins, Equine co-treated with Chorionic Gonadotropin] results in increased expression of TNFAIP6 mRNA (PMID 15831568)
